Pathway figure: Macrophage-Activating Lipopeptide-2 Requires Mal and PI3K for Efficient Induction of Heme Oxygenase-1
Paper: Macrophage-Activating Lipopeptide-2 Requires Mal and PI3K for Efficient Induction of Heme Oxygenase-1. Xiaoxing You, et al. PLoS One. 2014;9(7):e103433. PMC4117634, F9
Text mining of the figure suggests these Homo sapiens genes: TLR2, TLR6, BTK, MAL, MYD88, KEAP1

Caption: The cytoplasmic adaptor Mal recruits the TLR2/6 heterodimer in response to MALP-2 stimulation. Mal binds to p85α, the regulatory subunit of PI3K, in the presence of Btk and c-Src. PI3K activates downstream events like Akt phosphorylation and Nrf2 nuclear translocation, which in turn initiates HO-1 expression.
